A human disease entry

[Genes]
GSN (gelsolin)

The disease described above: Amyloidosis, Finnish type
KEGG disease H02322
Also called: Meretoja syndrome; Amyloid cranial neuropathy with lattice corneal dystrophy
Category: Nervous system disease

Amyloidosis, Finnish type (Meretoja syndrome) is an autosomal dominant form of systemic amyloidosis caused by a mutation in the gelsolin gene. It is characterized by lattice corneal dystrophy, progressive cranial neuropathy and systemic amyloid deposits.

[Parent group]
Familial amyloidosis

[Classification]
Human diseases in ICD-11 classification > 05 Endocrine, nutritional or metabolic diseases > Metabolic disorders > Other metabolic disorders > 5D00  Amyloidosis

[Cross-references]
ICD-11: 5D00.2Y
MeSH: C537459
OMIM: 105120

[References]
Maury CP et al. Finnish hereditary amyloidosis is caused by a single nucleotide substitution in the gelsolin gene. FEBS Lett 276:75-7 (1990) PMID:2176164
de la Chapelle A et al. Familial amyloidosis, Finnish type: G654----a mutation of the gelsolin gene in Finnish families and an unrelated American family. Genomics 13:898-901 (1992) PMID:1322359
